mevastatin
Rattus norvegicus, Comparative Toxicogenomics Database, MeSH C012258

Mevastatin affects the expression of mRNA:
- Abca1 (PMID 17526932)

Mevastatin results in decreased expression of protein:
- Srebf1 (PMID 17526932)

Mevastatin results in increased expression of protein:
- Srebf2 (PMID 17526932)

Interactions in context:
- [Cholestyramine Resin co-treated with mevastatin] results in increased expression of and results in increased activity of AACS protein (PMID 3082367)
- mevastatin results in increased expression of and results in increased activity of AACS protein (PMID 3082367)
